Enolase 4 (gene ENO4, UniProt A6NNW6, HMDBP13174); also called 2-phospho-D-glycerate hydro-lyase

Organism: Homo sapiens
EC: 4.2.1.11
Specific function: May be required for sperm motility and function.
Domains: Enolase_C (PF00113)

Pathways:
Biosynthesis of amino acids (map01230); Carbon metabolism (map01200); glycolysis; Glycolysis / Gluconeogenesis (map00010); HIF-1 signaling pathway (map04066); RNA degradation (map03018)

Gene Ontology:
Biological process: regulation of vacuole fusion, non-autophagic; glycolysis
Cellular component: phosphopyruvate hydratase complex
Molecular function: phosphopyruvate hydratase activity; magnesium ion binding

References:
PMID 15164054, PMID 17974005